# References for The Cut Copper Homeostasis (Cut) Family (TC 9.B.158)

Gupta, S.D., B.T. Lee, J. Camakaris, and H.C. Wu. (1995). Identification of cutC and cutF (nlpE) genes involved in copper tolerance in Escherichia coli. J. Bacteriol. 177: 4207-4215.
Kunjunni, R., S. Sathianathan, M. Behari, P. Chattopadhyay, and V. Subbiah. (2016). Silencing of Human CutC Gene (hCutC) Induces Apoptosis in HepG2 Cells. Biol Trace Elem Res 172: 120-126.
Latorre, M., F. Olivares, A. Reyes-Jara, G. López, and M. González. (2011). CutC is induced late during copper exposure and can modify intracellular copper content in Enterococcus faecalis. Biochem. Biophys. Res. Commun. 406: 633-637.
Li, J., C. Ji, J. Chen, Z. Yang, Y. Wang, X. Fei, M. Zheng, X. Gu, G. Wen, Y. Xie, and Y. Mao. (2005). Identification and characterization of a novel Cut family cDNA that encodes human copper transporter protein CutC. Biochem. Biophys. Res. Commun. 337: 179-183.
Li, Y., J. Du, P. Zhang, and J. Ding. (2010). Crystal structure of human copper homeostasis protein CutC reveals a potential copper-binding site. J Struct Biol 169: 399-405.